23S rRNA (cytosine(1962)-C(5))-methyltransferase
Rhea reaction RHEA:42912

Enzyme classification: EC 2.1.1.191, 23S rRNA (cytosine(1962)-C(5))-methyltransferase
Equation: cytidine(1962) in 23S rRNA + S-adenosyl-L-methionine = 5-methylcytidine(1962) in 23S rRNA + S-adenosyl-L-homocysteine + H(+)
Left side:
- cytidine(1962) in 23S rRNA: GENERIC:10382; reactive part CMP residue (CHEBI:82748, position 1962)
- S-adenosyl-L-methionine [S-adenosyl-L-methionine zwitterion]: CHEBI:59789; formula C15H23N6O5S, charge 1; SMILES C[S+](CC[C@H]([NH3+])C(=O)[O-])C[C@H]1O[C@@H](n2cnc3c(N)ncnc32)[C@H](O)[C@@H]1O
Right side:
- 5-methylcytidine(1962) in 23S rRNA: GENERIC:10386; reactive part 5-methylcytidine 5'-phosphate residue (CHEBI:74483, position 1962)
- S-adenosyl-L-homocysteine [S-adenosyl-L-homocysteine zwitterion]: CHEBI:57856; formula C14H20N6O5S, charge 0; SMILES Nc1ncnc2c1ncn2[C@@H]1O[C@H](CSCC[C@H]([NH3+])C(=O)[O-])[C@@H](O)[C@H]1O
- H(+) [hydron]: CHEBI:15378; formula H, charge 1; SMILES [H+]
Reaction SMILES (left to right): *O[C@H]1[C@@H](O)[C@H](N2C=CC(N)=NC2=O)O[C@@H]1COP(*)(=O)[O-].C[S+](CC[C@H]([NH3+])C(=O)[O-])C[C@H]1O[C@@H](N2C=NC3=C2N=CN=C3N)[C@H](O)[C@@H]1O>>*O[C@H]1[C@@H](O)[C@H](N2C=C(C)C(N)=NC2=O)O[C@@H]1COP(*)(=O)[O-].NC1=NC=NC2=C1N=CN2[C@@H]1O[C@H](CSCC[C@H]([NH3+])C(=O)[O-])[C@@H](O)[C@H]1O.[H+]
Status: approved, chemically balanced.
Cross-references: EcoCyc RXN-11602; MetaCyc RXN-11602
Specific form of: a cytidine in rRNA + S-adenosyl-L-methionine = a 5-methylcytidine in rRNA + S-adenosyl-L-homocysteine + H(+) (RHEA:61484)

Enzymes curated in Swiss-Prot (82 proteins, 82 organisms):
- Escherichia coli (strain K12): rlmI, Ribosomal RNA large subunit methyltransferase I (P75876; experimental; PMID:18786544)
- Thermus thermophilus (strain ATCC 27634 / DSM 579 / HB8): TTHA1280, Ribosomal RNA large subunit methyltransferase I (Q5SIT4; experimental; PMID:22711535)
- Aeromonas hydrophila subsp. hydrophila (strain ATCC 7966 / DSM 30187 / BCRC 13018 / CCUG 14551 / JCM 1027 / KCTC 2358 / NCIMB 9240 / NCTC 8049): rlmI, Ribosomal RNA large subunit methyltransferase I (A0KKF0; by sequence model)
- Aeromonas salmonicida (strain A449): rlmI, Ribosomal RNA large subunit methyltransferase I (A4SML8; by sequence model)
- Aliivibrio fischeri (strain ATCC 700601 / ES114) (Vibrio fischeri): rlmI, Ribosomal RNA large subunit methyltransferase I (Q5E4P6; by sequence model)
- Aliivibrio fischeri (strain MJ11) (Vibrio fischeri): rlmI, Ribosomal RNA large subunit methyltransferase I (B5FEQ2; by sequence model)
- Aliivibrio salmonicida (strain LFI1238) (Vibrio salmonicida (strain LFI1238)): rlmI, Ribosomal RNA large subunit methyltransferase I (B6EMK8; by sequence model)
- Alteromonas mediterranea (strain DSM 17117 / CIP 110805 / LMG 28347 / Deep ecotype): rlmI, Ribosomal RNA large subunit methyltransferase I (B4RRY8; by sequence model)
- Citrobacter koseri (strain ATCC BAA-895 / CDC 4225-83 / SGSC4696): rlmI, Ribosomal RNA large subunit methyltransferase I (A8AIB0; by sequence model)
- Colwellia psychrerythraea (strain 34H / ATCC BAA-681) (Vibrio psychroerythus): rlmI, Ribosomal RNA large subunit methyltransferase I (Q482P5; by sequence model)
- Cronobacter sakazakii (strain ATCC BAA-894) (Enterobacter sakazakii): rlmI, Ribosomal RNA large subunit methyltransferase I (A7ME44; by sequence model)
- Enterobacter sp. (strain 638): rlmI, Ribosomal RNA large subunit methyltransferase I (A4W8X9; by sequence model)
- Erwinia tasmaniensis (strain DSM 17950 / CFBP 7177 / CIP 109463 / NCPPB 4357 / Et1/99): rlmI, Ribosomal RNA large subunit methyltransferase I (B2VDG5; by sequence model)
- Escherichia coli (strain ATCC 8739 / DSM 1576 / NBRC 3972 / NCIMB 8545 / WDCM 00012 / Crooks): rlmI, Ribosomal RNA large subunit methyltransferase I (B1IVW5; by sequence model)
- Escherichia coli (strain K12 / DH10B): rlmI, Ribosomal RNA large subunit methyltransferase I (B1X8S1; by sequence model)
- Escherichia coli (strain K12 / MC4100 / BW2952): rlmI, Ribosomal RNA large subunit methyltransferase I (C4ZQ93; by sequence model)
- Escherichia coli (strain SE11): rlmI, Ribosomal RNA large subunit methyltransferase I (B6I942; by sequence model)
- Escherichia coli (strain SMS-3-5 / SECEC): rlmI, Ribosomal RNA large subunit methyltransferase I (B1LJ30; by sequence model)
- Escherichia coli (strain UTI89 / UPEC): rlmI, Ribosomal RNA large subunit methyltransferase I (Q1RDP5; by sequence model)
- Escherichia coli O127:H6 (strain E2348/69 / EPEC): rlmI, Ribosomal RNA large subunit methyltransferase I (B7UN46; by sequence model)
- Escherichia coli O139:H28 (strain E24377A / ETEC): rlmI, Ribosomal RNA large subunit methyltransferase I (A7ZK71; by sequence model)
- Escherichia coli O157:H7: rlmI, Ribosomal RNA large subunit methyltransferase I (Q8XD85; by sequence model)
- Escherichia coli O157:H7 (strain EC4115 / EHEC): rlmI, Ribosomal RNA large subunit methyltransferase I (B5YT98; by sequence model)
- Escherichia coli O1:K1 / APEC: rlmI, Ribosomal RNA large subunit methyltransferase I (A1A9N6; by sequence model)
- Escherichia coli O6:H1 (strain CFT073 / ATCC 700928 / UPEC): rlmI, Ribosomal RNA large subunit methyltransferase I (Q8FJ71; by sequence model)
- Escherichia coli O6:K15:H31 (strain 536 / UPEC): rlmI, Ribosomal RNA large subunit methyltransferase I (Q0TJ93; by sequence model)
- Escherichia coli O9:H4 (strain HS): rlmI, Ribosomal RNA large subunit methyltransferase I (A7ZYR9; by sequence model)
- Klebsiella pneumoniae subsp. pneumoniae (strain ATCC 700721 / MGH 78578): rlmI, Ribosomal RNA large subunit methyltransferase I (A6T766; by sequence model)
- Klebsiella variicola (strain 342) (Klebsiella pneumoniae): rlmI, Ribosomal RNA large subunit methyltransferase I (B5XY38; by sequence model)
- Photobacterium profundum (strain SS9): rlmI, Ribosomal RNA large subunit methyltransferase I (Q6LQ36; by sequence model)
- Pseudoalteromonas atlantica (strain T6c / ATCC BAA-1087): rlmI, Ribosomal RNA large subunit methyltransferase I (Q15TV2; by sequence model)
- Pseudoalteromonas translucida (strain TAC 125): rlmI, Ribosomal RNA large subunit methyltransferase I (Q3IKJ0; by sequence model)
- Salmonella agona (strain SL483): rlmI, Ribosomal RNA large subunit methyltransferase I (B5F1W3; by sequence model)
- Salmonella arizonae (strain ATCC BAA-731 / CDC346-86 / RSK2980): rlmI, Ribosomal RNA large subunit methyltransferase I (A9MHS2; by sequence model)
- Salmonella choleraesuis (strain SC-B67): rlmI, Ribosomal RNA large subunit methyltransferase I (Q57QS3; by sequence model)
- Salmonella dublin (strain CT_02021853): rlmI, Ribosomal RNA large subunit methyltransferase I (B5FR09; by sequence model)
- Salmonella enteritidis PT4 (strain P125109): rlmI, Ribosomal RNA large subunit methyltransferase I (B5QZH0; by sequence model)
- Salmonella gallinarum (strain 287/91 / NCTC 13346): rlmI, Ribosomal RNA large subunit methyltransferase I (B5R6D3; by sequence model)
- Salmonella heidelberg (strain SL476): rlmI, Ribosomal RNA large subunit methyltransferase I (B4TE06; by sequence model)
- Salmonella newport (strain SL254): rlmI, Ribosomal RNA large subunit methyltransferase I (B4T209; by sequence model)
- Salmonella paratyphi A (strain AKU_12601): rlmI, Ribosomal RNA large subunit methyltransferase I (B5BBK0; by sequence model)
- Salmonella paratyphi A (strain ATCC 9150 / SARB42): rlmI, Ribosomal RNA large subunit methyltransferase I (Q5PGB6; by sequence model)
- Salmonella paratyphi B (strain ATCC BAA-1250 / SPB7): rlmI, Ribosomal RNA large subunit methyltransferase I (A9N6W0; by sequence model)
- Salmonella paratyphi C (strain RKS4594): rlmI, Ribosomal RNA large subunit methyltransferase I (C0Q8C5; by sequence model)
- Salmonella schwarzengrund (strain CVM19633): rlmI, Ribosomal RNA large subunit methyltransferase I (B4TSJ2; by sequence model)
- Salmonella typhi: rlmI, Ribosomal RNA large subunit methyltransferase I (Q8Z7R6; by sequence model)
- Salmonella typhimurium (strain LT2 / SGSC1412 / ATCC 700720): rlmI, Ribosomal RNA large subunit methyltransferase I (Q8ZQ64; by sequence model)
- Serratia proteamaculans (strain 568): rlmI, Ribosomal RNA large subunit methyltransferase I (A8GCM8; by sequence model)
- Shewanella amazonensis (strain ATCC BAA-1098 / SB2B): rlmI, Ribosomal RNA large subunit methyltransferase I (A1S9W1; by sequence model)
- Shewanella baltica (strain OS155 / ATCC BAA-1091): rlmI, Ribosomal RNA large subunit methyltransferase I (A3D7R1; by sequence model)
- Shewanella baltica (strain OS185): rlmI, Ribosomal RNA large subunit methyltransferase I (A6WRS8; by sequence model)
- Shewanella baltica (strain OS195): rlmI, Ribosomal RNA large subunit methyltransferase I (A9L0P6; by sequence model)
- Shewanella denitrificans (strain OS217 / ATCC BAA-1090 / DSM 15013): rlmI, Ribosomal RNA large subunit methyltransferase I (Q12JE5; by sequence model)
- Shewanella frigidimarina (strain NCIMB 400): rlmI, Ribosomal RNA large subunit methyltransferase I (Q07VV2; by sequence model)
- Shewanella oneidensis (strain ATCC 700550 / JCM 31522 / CIP 106686 / LMG 19005 / NCIMB 14063 / MR-1): rlmI, Ribosomal RNA large subunit methyltransferase I (Q8EHR8; by sequence model)
- Shewanella putrefaciens (strain CN-32 / ATCC BAA-453): rlmI, Ribosomal RNA large subunit methyltransferase I (A4Y9L4; by sequence model)
- Shewanella sp. (strain ANA-3): rlmI, Ribosomal RNA large subunit methyltransferase I (A0KTU3; by sequence model)
- Shewanella sp. (strain MR-4): rlmI, Ribosomal RNA large subunit methyltransferase I (Q0HLL4; by sequence model)
- Shewanella sp. (strain MR-7): rlmI, Ribosomal RNA large subunit methyltransferase I (Q0HXZ5; by sequence model)
- Shewanella sp. (strain W3-18-1): rlmI, Ribosomal RNA large subunit methyltransferase I (A1RGR7; by sequence model)
- Shigella boydii serotype 18 (strain CDC 3083-94 / BS512): rlmI, Ribosomal RNA large subunit methyltransferase I (B2TTS7; by sequence model)
- Shigella boydii serotype 4 (strain Sb227): rlmI, Ribosomal RNA large subunit methyltransferase I (Q31YN0; by sequence model)
- Shigella dysenteriae serotype 1 (strain Sd197): rlmI, Ribosomal RNA large subunit methyltransferase I (Q32HT9; by sequence model)
- Shigella flexneri: rlmI, Ribosomal RNA large subunit methyltransferase I (Q83LM0; by sequence model)
- Shigella flexneri serotype 5b (strain 8401): rlmI, Ribosomal RNA large subunit methyltransferase I (Q0T667; by sequence model)
- Tolumonas auensis (strain DSM 9187 / NBRC 110442 / TA 4): rlmI, Ribosomal RNA large subunit methyltransferase I (C4L7I7; by sequence model)
- Vibrio campbellii (strain ATCC BAA-1116): rlmI, Ribosomal RNA large subunit methyltransferase I (A7MZM6; by sequence model)
- Vibrio cholerae serotype O1 (strain ATCC 39315 / El Tor Inaba N16961): rlmI, Ribosomal RNA large subunit methyltransferase I (Q9KSA5; by sequence model)
- Vibrio cholerae serotype O1 (strain ATCC 39541 / Classical Ogawa 395 / O395): rlmI, Ribosomal RNA large subunit methyltransferase I (A5F8G8; by sequence model)
- Vibrio parahaemolyticus serotype O3:K6 (strain RIMD 2210633): rlmI, Ribosomal RNA large subunit methyltransferase I (Q87P89; by sequence model)
- Vibrio vulnificus (strain CMCP6): rlmI, Ribosomal RNA large subunit methyltransferase I (Q8D992; by sequence model)
- Vibrio vulnificus (strain YJ016): rlmI, Ribosomal RNA large subunit methyltransferase I (Q7ML80; by sequence model)
- Yersinia enterocolitica serotype O:8 / biotype 1B (strain NCTC 13174 / 8081): rlmI, Ribosomal RNA large subunit methyltransferase I (A1JMW5; by sequence model)
- Yersinia pestis: rlmI, Ribosomal RNA large subunit methyltransferase I (Q7CHM1; by sequence model)
- Yersinia pestis (strain Pestoides F): rlmI, Ribosomal RNA large subunit methyltransferase I (A4TKV4; by sequence model)
- Yersinia pestis bv. Antiqua (strain Angola): rlmI, Ribosomal RNA large subunit methyltransferase I (A9R2N9; by sequence model)
- Yersinia pestis bv. Antiqua (strain Antiqua): rlmI, Ribosomal RNA large subunit methyltransferase I (Q1CA17; by sequence model)
- Yersinia pestis bv. Antiqua (strain Nepal516): rlmI, Ribosomal RNA large subunit methyltransferase I (Q1CGL8; by sequence model)
- Yersinia pseudotuberculosis serotype I (strain IP32953): rlmI, Ribosomal RNA large subunit methyltransferase I (Q66CE0; by sequence model)
- Yersinia pseudotuberculosis serotype IB (strain PB1/+): rlmI, Ribosomal RNA large subunit methyltransferase I (B2JYU4; by sequence model)
- Yersinia pseudotuberculosis serotype O:1b (strain IP 31758): rlmI, Ribosomal RNA large subunit methyltransferase I (A7FJR8; by sequence model)
- Yersinia pseudotuberculosis serotype O:3 (strain YPIII): rlmI, Ribosomal RNA large subunit methyltransferase I (B1JQP6; by sequence model)

Literature: PMID:18789337, PMID:18786544
